ERN1: pathway-derived functional interactions
Reactome functional interaction network. Organism: Homo sapiens.

- ERN1 is acted on by [catalysis] PSEN1, PSEN2.
- ERN1 is functionally linked, without direction, to [same complex] HSPA5.